Curated chemical-gene interactions, Comparative Toxicogenomics Database
Organism: Homo sapiens

The compound results in increased secretion of protein:
- CXCL8, IL10, IL1B, IL6, TNF (PMID 19332085)

Compound: Agglutinins (MeSH D000373)
